MNXR203945: reaction in the MetaNetX namespace

Reaction: (S)-3-hydroxyglutaryl-CoA (MNXM1129882) = Glutaconyl Coenzyme A (MNXM1560617) + H2O (WATER)
Mass and charge balanced.

The same reaction in each source database:
- VMH 3HGLUTCOAm: Water + Trans-Delta-2-Glutaryl Coenzyme A => 3-Hydroxy-Glutaryl Coenzyme A
